Organism: Bos taurus
Type: enzyme
General function: Involved in extracellular-glutamate-gated ion channel a

Associated metabolites:
D-Glutamic acid

Protein: GRIK1 protein (gene GRIK1, UniProt A2VE57, BMDBP02551)